lys-7, Protein LYS-7 (Caenorhabditis elegans)
=============================================

Lipid-related gene in the LIPID MAPS Proteome Database (LMP008266). Gene ID 178772. UniProt O16202.

Synonyms: CELE_C02A12.4
GO process: carbohydrate metabolic process (IEA); defense response to Gram-negative bacterium (IMP); defense response to Gram-positive bacterium (IMP); defense response to fungus (IMP); innate immune response (IMP)
Domains: Glycoside hydrolase superfamily; Glycoside hydrolase, catalytic domain